Reaction: an L-cysteinyl-[PchF non-ribosomal peptide synthase] + diphosphate + AMP = ATP + L-cysteine + a [PchF non-ribosomal peptide synthase protein]
Mass and charge balanced.
Compounds:
- an L-cysteinyl-[PchF non-ribosomal peptide synthase] (MNXM1089773; metacycM:L-cysteinyl-PchF), C17H31N4O9PS2*2, charge 0, SMILES [*]N[C@@H](COP(=O)([O-])OCC(C)(C)[C@@H](O)C(=O)NCCC(=O)NCCSC(=O)[C@@H]([NH3+])CS)C([*])=O
- diphosphate (MNXM11; chebi:33019), HO7P2, charge -3, SMILES [H]OP(=O)([O-])OP(=O)([O-])[O-]
- AMP (MNXM728294; chebi:456215), C10H12N5O7P, charge -2, SMILES NC1=NC=NC2=C1N=CN2[C@@H]1O[C@H](COP(=O)([O-])[O-])[C@@H](O)[C@H]1O
- ATP (MNXM3; chebi:30616), C10H12N5O13P3, charge -4, SMILES NC1=NC=NC2=C1N=CN2[C@@H]1O[C@H](COP(=O)([O-])OP(=O)([O-])OP(=O)([O-])[O-])[C@@H](O)[C@H]1O
- L-cysteine (MNXM738068; chebi:35235), C3H7NO2S, charge 0, SMILES [NH3+][C@@H](CS)C(=O)[O-]
- a [PchF non-ribosomal peptide synthase protein] (MNXM8992; metacycM:PchF), C14H25N3O8PS*2, charge -1, SMILES [*]N[C@@H](COP(=O)([O-])OCC(C)(C)[C@@H](O)C(=O)NCCC(=O)NCCS)C([*])=O

The same reaction in each source database:
- MetaCyc: L-cysteine + a [PchF non-ribosomal peptide synthase protein] + ATP => an L-cysteinyl-[PchF non-ribosomal peptide synthase] + AMP + diphosphate

Names: L-cysteine--[L-cysteinyl-carrier protein] ligase
EC numbers: 6.2.1.69 (L-cysteine--[L-cysteinyl-carrier protein] ligase)
Source identifiers: MetaCyc RXN-19468
MetaNetX MNXR164342
